Regulon: HisR regulon
Organism: Staphylococcus haemolyticus JCSC1435
Source: RegPrecise 3
Regulator type: Transcription factor
Regulation mode: repressor
Size: 4 genes in 3 operons
Method: comparative genomics reconstruction; positions are relative to the first gene's start codon
Biological process: Histidine biosynthesis
Effector: Histidine
Regulator family: TrpR
Regulator locus tag: SH1044
Regulog: HisR - Staphylococcaceae

Regulated operons:
- yuiF-SA0805. Site: TACTTTAGTTCGGTAGAGAG at -37 (score 4.9). Genes: yuiF (SH2008): Histidine permease; SA0805 (SH2007): putative esterase.
- SA0417. Site: CGCTTTAACGCGTTAAAGGG at -108 (score 5.9). Genes: SA0417 (SH2552): putative sodium-dependent transporter.
- hisR. Site: CACTTTAACTATTTAATGCG at -65 (score 5.4). Genes: hisR (SH1044): Predicted histidine repressor, TrpR family.
